Module: 9-membered enediyne core biosynthesis, malonyl-CoA => 3-hydroxyhexadeca-4,6,8,10,12,14-hexaenoyl-ACP => 9-membered enediyne core
KEGG module M00824
Class: Pathway modules > Biosynthesis of terpenoids and polyketides > Enediyne biosynthesis

## Required orthologs, block by block
1) enediyne polyketide synthase (sgcE, mdpE, K15314)
2) complex of enediyne biosynthesis protein E2 (sgcE2, ncsE2, K21160) + enediyne biosynthesis protein E3 (sgcE3, ncsE3, K21161) + enediyne biosynthesis protein E4 (sgcE4, ncsE4, K21162) + enediyne biosynthesis protein E5 (sgcE5, ncsE5, K21163) + enediyne biosynthesis protein E7 (sgcE7, ncsE7, K21164) + enediyne biosynthesis protein E8 (sgcE8, ncsE8, K21165) + enediyne biosynthesis protein E9 (sgcE9, ncsE9, K21166) + enediyne biosynthesis protein E11 (sgcE11, ncsE11, K21167)

## Logical definition
K15314 K21160+K21161+K21162+K21163+K21164+K21165+K21166+K21167

## Organisms with the complete set
* 52 genomes: Bacteria 52
* Including Streptomyces griseus, Streptomyces globisporus, Streptomyces sp. Mg1, Streptomyces pluripotens, Streptomyces tirandamycinicus, Streptomyces globosus

## Pathways
* Biosynthesis of enediyne antibiotics (map01059)
* Metabolic pathways (map01100)
* Biosynthesis of secondary metabolites (map01110)
